MNXR191638: reaction in the MetaNetX namespace

Reaction: Previridicatumtoxin (MNXM1368248) + O2 (MNXM735438) + NADPH (MNXM738702) = viridicatumtoxin (MNXM1368297) + NADP(+) (MNXM5) + 2 H2O (WATER)
Mass and charge balanced.

The same reaction in each source database:
- ModelSEED rxn46541: NADPH + O2 + H+ + previridicatumtoxin = 2 H2O + NADP + viridicatumtoxin
